A KEGG ortholog group

Functional classification:
KEGG Orthology (KO) > Brite Hierarchies > Protein families: metabolism > Peptidases and inhibitors
Enzymes > 3. Hydrolases > 3.4  Acting on peptide bonds (peptidases) > 3.4.21  Serine endopeptidases > 3.4.21.105  rhomboid protease
Peptidases and inhibitors > Serine peptidases > Family S54: Rhomboid family

This ortholog is rhomboid-like protein, plant.
KEGG ortholog K27605
Symbol: RBL
EC: 3.4.21.105

Genes in model organisms:
Arabidopsis thaliana (thale cress): RBL6, RBL10, RBL5, RBL2, RBL1, RBL4, RBL15, RBL7, RBL3
Oryza sativa japonica (Japanese rice): 4331402, 4333592, 4336706, 4346228, 4347244, 4347634, 4349148, 4351216, 9266563

Cross-references:
TC: 9.B.104

References:
Kanaoka MM et al. An Arabidopsis Rhomboid homolog is an intramembrane protease in plants. FEBS Lett 579:5723-8 (2005) PMID:16223493
Knopf RR and Adam Z. Rhomboid proteases in plants - still in square one? Physiol Plant 145:41-51 (2012) PMID:22007993
